Drugs treat VaD through regulating inflammation-related signaling pathways
Pharmacological Treatment of Vascular Dementia: A Molecular Mechanism Perspective. Huang Kuang, et al. Aging Dis. 2021 Feb;12(1):308-326. PMC7801279, F2

Drugs treat VaD through regulating inflammation-related signaling pathways. There are several inflammation-related pathways involved in neuroinflammation of VaD, which can be used as pharmacological targets. The NF-κB signaling is a core pathway among these inflammation-related pathways. Some drugs such as ReA, PF, Fructus mume, Salvia miltiorrhiza, and RAD001 can act directly on NF-κB or its upstream molecules, thereby inhibiting the pro-inflammatory pathways, reducing expression of inflammatory cytokines, suppressing the activation of glia and promoting the polarization of M1/M2. These effects are beneficial to the cognitive improvement of VaD. Other inflammation-related signaling pathways, such as NLRP3/caspase-1/IL-1β and MAPK signaling could be inhibited by DY-9836 and HRT respectively. Hence, these drugs can exert a neuroprotective effect on VaD.

Possible Homo sapiens genes, matched automatically to the figure's text: TLR4, MYD88, NLRP3, SIRT1, IL1B
